Receptor: PHOT1
Organism: Arabidopsis thaliana
Protein name: Phototropin-1

Ligands in cell-cell communication lists:
1. AT4G29360: listed by PlantPhoneDB; from interactome2.0